DEFB106A
Organism: Homo sapiens
Protein name: Beta-defensin 106

Receptors in cell-cell communication lists:
CCR2 (C-C chemokine receptor type 2): listed by CellTalkDB, ConnectomeDB2025, ICELLNET v2, LRdb, connectomeDB2020; Chemokine; secreted ligand; PMID 23938203